Pathway figure: Overview of genes (putatively) involved in arginine metabolism in S
Paper: Regulation of Arginine Acquisition and Virulence Gene Expression in the Human Pathogen Streptococcus pneumoniae by Transcription Regulators ArgR1 and AhrC. Tomas G. Kloosterman, et al. J Biol Chem. 2011 Dec 30;286(52):44594-44605. PMC3248006, F1
Candidate Homo sapiens genes, from OCR of the figure and alias matching: WDTC1, SERPINA2

Caption: Overview of genes (putatively) involved in arginine metabolism in S. pneumoniae. A, schematic representation of arginine metabolic pathways in S. pneumoniae D39. The arginine biosynthetic pathway encompasses the arg and car genes; the catabolic pathway consists of the arc genes. For completion, the full arginine biosynthesis pathway is depicted. However, genes in parentheses are not present in S. pneumoniae D39 and in the strains present in the Sybil database. Only the most important reaction products and substrates are indicated. Genes encode enzymes as follows: glnA, glutamine synthetase; glmS, glucosamine-fructose-6-phosphate aminotransferase; trpG, anthranilate synthase component II/glutamine amidotransferase; purF, amidophosphoribosyltransferase; argJ, ornithine acetyltransferase; argB, N-acetylglutamate 5-phosphotransferase; argC, N-acetylglutamate 5-semialdehyde dehydrogenase; argD, N2-acetylornithine 5-aminotransferase; argE, acetylornithine acetyltransferase; argF, anabolic ornithine carbamoyltransferase; argG, argininosuccinate synthetase; argH, argininosuccinase; carA/carB, carbamoylphosphate synthetase; arcA, arginine deiminase; arcB, catabolic ornithine carbamoyltransferase; arcC, carbamate kinase. B, genetic neighborhood of the three ArgR-type transcriptional regulators encoded by the D39 genome (not drawn to scale). Lollipops, predicted terminator structures. For further details, see the text.
